Catsper1: innate immunity interactions
Curated in InnateDB. Organism: Mus musculus.

- Sox5 interacts with Catsper1 (physical association; Catsper1 dna). chromatin immunoprecipitation assay, testis, PMID 25101494
- Sox9 interacts with Catsper1 (physical association; Catsper1 dna). chromatin immunoprecipitation assay, testis, PMID 25101494